CBP30 compound
Mus musculus, Comparative Toxicogenomics Database, MeSH C000603860

CBP30 compound results in decreased expression of mRNA:
- Gzmb, Il21 (PMID 30059018)

CBP30 compound results in decreased expression of protein:
- Gzmb, Il21 (PMID 30059018)

Interactions in context:
- CBP30 compound inhibits the reaction [[CREBBP protein binds to EP300 protein] which binds to IL21 promoter] (PMID 30059018)
- CBP30 compound inhibits the reaction [MAF protein binds to IL21 promoter] (PMID 30059018)
